Ortholog: Lymphocryptovirus major DNA-binding protein
KEGG ortholog K25248
Symbol: BALF2, DBP

[Pathways]
Viral replication (map03240)

[Functional classification]
KEGG Orthology (KO) > Brite Hierarchies > Viral protein families > Viral proteins
Viral proteins > dsDNA viruses > Epstein-Barr virus (Human herpesvirus 4)

[References]
Tsurumi T et al. Epstein-Barr virus single-stranded DNA-binding protein: purification, characterization, and action on DNA synthesis by the viral DNA polymerase. Virology 222:352-64 (1996) PMID:8806519
